MNXR197825: L-arabinose isomerase

Reaction: beta-L-arabinopyranose = L-ribulose
Mass and charge balanced.
Compounds:
- beta-L-arabinopyranose (MNXM1369603; chebi:40886), C5H10O5, charge 0, SMILES O[C@@H]1[C@@H](O)[C@@H](O)OC[C@@H]1O
- L-ribulose (MNXM1371689; chebi:16880), C5H10O5, charge 0, SMILES O=C(CO)[C@@H](O)[C@@H](O)CO
EC numbers: 5.3.1.4 (L-arabinose isomerase)

The same reaction in each source database:
- MetaCyc ARABISOM-RXN: beta-L-arabinopyranose <=> L-ribulose
- Rhea 14821: beta-L-arabinopyranose = L-ribulose
